Malonyl-CoA biosynthesis in Salmonella choleraesuis (strain SC-B67)

Class: Lipid metabolism

Sub-pathway: malonyl-CoA from acetyl-CoA
Step 1 of 1: Acetyl-coenzyme A carboxylase carboxyl transferase subunit alpha, gene accA (SCH_0232), UniProt Q57T23, EC 2.1.3.15
  N(6)-carboxybiotinyl-L-lysyl-[protein] + acetyl-CoA = N(6)-biotinyl-L-lysyl-[protein] + malonyl-CoA [RHEA:54728]
  Location: Cytoplasm
  Evidence for the pathway: by sequence model
Step 1 of 1: Acetyl-coenzyme A carboxylase carboxyl transferase subunit beta, gene accD (SCH_2368), UniProt Q57LY8, EC 2.1.3.15
  N(6)-carboxybiotinyl-L-lysyl-[protein] + acetyl-CoA = N(6)-biotinyl-L-lysyl-[protein] + malonyl-CoA [RHEA:54728]
  Cofactors: Zn(2+)
  Location: Cytoplasm
  Evidence for the pathway: by sequence model
